MNXR161600: Phospholipid: diacylglycerol acyltransferase (14:0/20:5(5Z,8Z,11Z,14Z,17Z)/20:4(5Z,8Z,11Z,14Z))

Reaction: 1,2-Diacyl-sn-glycerol(14:0/20:5(5Z,8Z,11Z,14Z,17Z)) + Phosphatidylcholine(18:2(9Z,12Z)/20:4(5Z,8Z,11Z,14Z)) = 1-18:2(9Z,12Z)-2-lysophosphatidylcholine + Triacylglycerol (14:0/20:5(5Z,8Z,11Z,14Z,17Z)/20:4(5Z,8Z,11Z,14Z))
Not balanced or not checked.
Compounds:
- 1,2-Diacyl-sn-glycerol(14:0/20:5(5Z,8Z,11Z,14Z,17Z)) (MNXM1091508; biggM:12dgr140205n3)
- Phosphatidylcholine(18:2(9Z,12Z)/20:4(5Z,8Z,11Z,14Z)) (MNXM1093788; biggM:pc182n6204n6)
- 1-18:2(9Z,12Z)-2-lysophosphatidylcholine (MNXM1091653; biggM:1agpc182)
- Triacylglycerol (14:0/20:5(5Z,8Z,11Z,14Z,17Z)/20:4(5Z,8Z,11Z,14Z)) (MNXM1094168; biggM:tag140205n3204n6)

The same reaction in each source database:
- BiGG PLDAGAT_MYRS_EPA_ARA_PC_5_c (Phospholipid: diacylglycerol acyltransferase (14:0/20:5(5Z,8Z,11Z,14Z,17Z)/20:4(5Z,8Z,11Z,14Z))): 1-18:2(9Z,12Z)-2-lysophosphatidylcholine + Triacylglycerol (14:0/20:5(5Z,8Z,11Z,14Z,17Z)/20:4(5Z,8Z,11Z,14Z)) = 1,2-Diacyl-sn-glycerol(14:0/20:5(5Z,8Z,11Z,14Z,17Z)) + Phosphatidylcholine(18:2(9Z,12Z)/20:4(5Z,8Z,11Z,14Z))
